(+)-Sabinene (cpd21463) in ModelSEED biochemistry

formula C10H16, charge 0, mass 136.0; SMILES C=C1CC[C@]2(C(C)C)C[C@H]12; InChIKey NDVASEGYNIMXJL-NXEZZACHSA-N

Synonyms: (+)-(1R)-sabinene; (1R)-sabinene; (1R,5R)-1-isopropyl-4-methylenebicyclo[3.1.0]hexane; (1R,5R)-4-methylidene-1-(propan-2-yl)bicyclo[3.1.0]hexane; (1R,5R)-sabinene; (1R,5R)-thuj-4(10)-ene

KEGG C20230; MetaCyc CPD-14013; ChEBI 50029

Formed in:
- Geranyldiphosphate => PPi + (+)-Sabinene (rxn16813, EC 4.2.3.110)
Consumed in:
- NADPH + O2 + H+ + (+)-Sabinene => H2O + NADP + (+)-cis-Sabinol (rxn16775, EC 1.14.13.153)